Organism: Shewanella oneidensis MR-1
Source: RegPrecise 3
Regulator type: Transcription factor
Regulation mode: repressor
Size: 4 genes in 3 operons
Method: comparative genomics reconstruction; positions are relative to the first gene's start codon

Regulated operons:
- nnrS. Site: ACATTCATTTAATTTGCAGCT at -59 (score 5.4). Genes: nnrS (SO_2805): NnrS protein involved in response to NO.
- dnrN. Site: AGCTGCAAATAATATGCATGT at -126 (score 5.6). Genes: dnrN (SO_4302): Nitric oxide-dependent regulator DnrN or NorA.
- hcp-hcr. Site: ACATGTAAAAATAAAGCATGA at -42 (score 5.2). Genes: hcp (SO_1363): Hydroxylamine reductase (EC 1.7.-.-); hcr (SO_1364): NADH oxidoreductase hcr (EC 1.-.-.-).

Regulon: NsrR regulon
Biological process: Nitrosative stress response
Effector: Nitric oxide
Regulator family: Rrf2
Regulator locus tag: SO0045
Regulog: NsrR - Shewanellaceae
